sedoheptulose 7-phosphate
Mus musculus, Comparative Toxicogenomics Database, MeSH C020495

Effects on cell and tissue processes:
- [Diquat affects carbohydrate metabolic process] which results in increased abundance of sedoheptulose 7-phosphate, in Kidney (PMID 36851058)
- [Doxorubicin affects carbohydrate metabolic process] which results in increased abundance of sedoheptulose 7-phosphate, in Heart (PMID 36100043)
- [sodium arsenite results in increased carbohydrate metabolic process] which results in increased abundance of sedoheptulose 7-phosphate, in Liver (PMID 33933676)
- [2-chloroethyl ethyl sulfide affects metabolic process] which results in increased abundance of sedoheptulose 7-phosphate, in Plasma (PMID 34534560)
